Lipid Metabolism and Resistance to Anticancer Treatment
Lipid Metabolism and Resistance to Anticancer Treatment. Nicolas Germain, et al. Biology (Basel). 2020 Dec;9(12):474. PMC7766644, F1

Simplified diagram of changes in lipid metabolism of cancer cells (see text for details) (A) De novo lipogenesis Glucose- and glutamine-derived citrate, which results from the increased glycolysis and glutaminolysis, is first converted to acetyl-coenzyme A (acetyl-CoA) by ATP-citrate lyase (ACLY). Acetyl-CoA can also be derived from acetate. Acetyl-CoA is then carboxylated to malonyl-CoA by acetyl-CoA carboxylase (ACC) and condensed by fatty acid (FA) synthase (FAS) in a repeat reaction to generate saturated FAs (SFAs) then desaturated by stearoyl-CoA desaturases (SCD1) into unsaturated FAs (UFAs). Synthesis of glycerolipids from long-chain FAs involved the enzymes 1-acylglycerol-3-phosphate acyltransferases (AGPAT) and lipin which are deregulated in resistant cancers. These lipids can be used for storage in lipid droplets, membrane biosynthesis, and signaling processes. Alternatively, acetyl-CoA can enter the mevalonate pathway to generate cholesterol. Key regulatory proteins dysregulated in resistant cancers are HMG-CoA reductase (HMG-CoAR), farnesyl prenyl transferase (FPTase) and geranylgeranyl prenyl transferase (GGPTase) (B) Lipolysis. FAs generated through the metabolism of triglycerides from lipid droplets (de novo synthesis) and from exogenous uptake constitute the pool of intracellular FAs that undergo fatty acid oxidation (FAO). Activation of FAs into acyl-CoA is catalyzed by Acyl coenzyme A (CoA) synthetase (ACS), then converted into FA carnitines by carnitine palmitoyl transferase 1 (CPT1) and broken down by mitochondrial β-oxidation (Box). Alternatively, peroxisomal β-oxidation catalyze the chain shortening of Acyl-CoA. FAO generates ATP production and participates to ROS scavenging through NADPH-producing reactions. Dysregulated enzymes altered in treatment-resistant cancer are indicated with an * (see text for details).
